# HTCS_Hya regulon

Organism: Bacteroides thetaiotaomicron VPI-5482
Source: RegPrecise 3
Regulator type: Transcription factor
Size: 6 genes in 2 operons
Method: comparative genomics reconstruction; positions are relative to the first gene's start codon

Regulated operons:
Operon susC_Hya-1-susD_Hya-1-hyaG-hyaL-hyaB
  Site: TGTATTATTTT-(10)-TGAATAATTCT at -140 (score 8.7)
  susC_Hya-1 (BT3332): TonB-dependent outer membrane transporter of hyaluronan oligomers
  susD_Hya-1 (BT3331): Outer membrane polysaccharide binding protein for hyaluronan oligomers
  hyaG (BT3330): Endoglucanase (EC 3.2.1.4)
  hyaL (BT3329): Pectate lyase (EC 4.2.2.2)
  hyaB (BT3328): Hyaluronate lyase (EC 4.2.2.19)
Operon hyaS
  Site: TGGACTATTTT-(10)-TGTACATTCCT at -98 (score 8.3)
  hyaS (BT3333): Arylsulfatase C (EC 3.1.6.1)

Biological process: Hyaluronan utilization; Chondroitin sulphate utilization
Effector: Hyaluronan; Chondroitin sulphate
Regulator family: [Other]
Regulator locus tag: BT3334
Regulog: HTCS_Hya - Bacteroidaceae
